Pathway figure: Classical, non-classical, and other pathways involved in pyroptosis
Paper: Pyroptosis for osteoarthritis treatment: insights into cellular and molecular interactions inflammatory. Minghui Lin, et al. Front Immunol. 2025;16(NA). PMC11996656, F1
Candidate Homo sapiens genes, from OCR of the figure and alias matching: NLRP3, GSDME, GSDMD, IL1B

Caption: Mechanisms of classical, non-classical, and other pathways involved in pyroptosis. In the classical pathway, PRRs detect intracellular and extracellular signals, initiating the NF-κB/NLRP3 signaling cascade and activating the inflammasome. This activation leads to the cleavage of Caspase-1, which cleaved GSDMD. GSDMD then aggregates and inserts into the plasma membrane to form a membrane pore. Subsequently, Caspase-1 facilitates the release of inflammatory factors such as IL-1β and IL-18, promoting ion flow, water influx, cell swelling, and eventual cell rupture through the GSDMD pore, leading to pyroptosis. In the atypical pathway, LPS activates Pro Caspase-4/5/11, promoting the production of IL-1β and IL-18, production and inducing pyroptosis. Furthermore, Caspase-11 activation leads to intracellular K+ efflux and ATP release through the cleavage and modification of Pannexin-1. When ATP binds to P2X7R, it opens Ca2+ and Na+ influx channels, leading to rapid depolarization and pyroptosis. Additionally, in other pathways, TKA1 enhances Caspase-8 activation, initiating the GSDMD pore formation. Similarly, CTLs, NK cells, and the chemotherapeutic agent Caspase-3 activate the GSDME pore. These processes promote the production of inflammatory factors that ultimately contribute to pyroptosis. (Created with BioGDP.com)
